MNXR194494: 5beta-cholestane-3alpha,7alpha-diol 12alpha-hydroxylase

Reaction: reduced [NADPH--hemoprotein reductase] + chenodeoxycholate + O2 = oxidized [NADPH--hemoprotein reductase] + cholate + H2O
Not balanced or not checked.
EC numbers: 1.14.14.139 (5beta-cholestane-3alpha,7alpha-diol 12alpha-hydroxylase)

The same reaction in each source database:
- Rhea 65700: chenodeoxycholate + reduced [NADPH--hemoprotein reductase] + O2 = cholate + oxidized [NADPH--hemoprotein reductase] + H2O + H(+)
